Caption: Transient receptor potential vanilloid 1 channel with common binding agonists/ligands as well as sensitization agents depicted. It is a multi-functional ion channel that interacts with and responds to various changes in acid/base, temperature, and chemicals. Heat, lipids, and protons are considered to exert extracellular influence. Vanilloids, such as capsaicin and resiniferatoxin (RTX), cross the cellular membrane into the cytosolic side to bind an intracellular pocket of action. Sensitization or desensitization from inflammatory mediators can also occur as a result of channel phosphorylation and kinase-dependent pathway cascades. P phosphorylation
Paper: TRPV1 Receptor Modulators: Emerging Therapies for Neuropathic, Osteoarthritic, and Perioperative Pain. Edward H. Tsai, et al. CNS Drugs. 2026 Feb 21;40(4). PMC12989024, F1
Pathway figure: Transient receptor potential vanilloid 1 channel with common binding agonists/ligands as well as sensitization agents depicted
